Organism: Escherichia coli O157:H7 (strain EC4115 / EHEC)

Sub-pathway: glycerone phosphate from L-rhamnose
Step 1 of 3: L-rhamnose isomerase, gene rhaA (ECH74115_5355), UniProt B5YZ40, EC 5.3.1.14
  L-rhamnopyranose = L-rhamnulose [RHEA:23160]
  Cofactors: Mn(2+)
  Location: Cytoplasm
  Function: Catalyzes the interconversion of L-rhamnose and L-rhamnulose.
  Evidence for the pathway: by sequence model
Step 2 of 3: Rhamnulokinase, gene rhaB (ECH74115_5356), UniProt B5YZ41, EC 2.7.1.5
  L-rhamnulose + ATP = L-rhamnulose 1-phosphate + ADP + H(+) [RHEA:20117]
  Cofactors: Mg(2+)
  Evidence for the pathway: by sequence model
Step 3 of 3: Rhamnulose-1-phosphate aldolase, gene rhaD (ECH74115_5354), UniProt B5YZ39, EC 4.1.2.19
  L-rhamnulose 1-phosphate = (S)-lactaldehyde + dihydroxyacetone phosphate [RHEA:19689]
  Cofactors: Zn(2+)
  Location: Cytoplasm
  Function: Catalyzes the reversible cleavage of L-rhamnulose-1-phosphate to dihydroxyacetone phosphate (DHAP) and L-lactaldehyde.
  Evidence for the pathway: by sequence model

Pathway: L-rhamnose degradation (carbohydrate degradation) in Escherichia coli O157:H7 (strain EC4115 / EHEC).
